MNXR194174: reaction in the MetaNetX namespace

Reaction: 5-hydroxyuridine (MNXM1114808) + ATP (MNXM3) = 5-hydroxyuridine 5'-phosphate (MNXM1114809) + H(+) (MNXM1) + ADP (MNXM40333)
Mass and charge balanced.

The same reaction in each source database:
- Rhea 63984: 5-hydroxyuridine + ATP = 5-hydroxyuridine 5'-phosphate + ADP + H(+)
